Curated chemical-gene interactions, Comparative Toxicogenomics Database
Organism: Uraba lugens

Effects on cell and tissue processes:
- the compound results in increased olfactory behavior, in Sensilla, Olfactory Receptor Neurons (PMID 25937382)
- [the compound analog results in increased sensory perception of chemical stimulus] which results in increased positive regulation of neuronal action potential, in Sensilla, Olfactory Receptor Neurons (PMID 25937382)
- [the compound results in increased sensory perception of chemical stimulus] which results in increased positive regulation of neuronal action potential, in Sensilla, Olfactory Receptor Neurons (PMID 25937382)
- the compound analog results in increased sensory perception of chemical stimulus, in Sensilla, Olfactory Receptor Neurons (PMID 25937382)
- the compound results in increased sensory perception of chemical stimulus, in Sensilla, Olfactory Receptor Neurons (PMID 25937382)

Compound: geranyl acetate (MeSH C432872)
